Review of the Prospective Effects of Methadone on Peripheral Neuropathic Pain in Diabetic Patients
A Review of the Prospective Effects of Methadone on Peripheral Neuropathic Pain in Diabetic Patients. Javad Poursamimi, et al. ScientificWorldJournal. 2025;2025(NA). PMC11986196, F1

Metabolic pathways of the glucose precursor in DNP
